UDP‐glucose dehydrogenase expression is upregulated following EMT and differentially affects intracellular glycerophosphocholine and acetylaspartate levels in breast mesenchymal cell lines
UDP‐glucose dehydrogenase expression is upregulated following EMT and differentially affects intracellular glycerophosphocholine and acetylaspartate levels in breast mesenchymal cell lines. Qiong Wang, et al. Mol Oncol. 2022 May;16(9):1816-1840. PMC9067156, F9

Summary of the study. This figure illustrates the main metabolic pathways and findings involved in this study. UGDH catalyses UDP‐glucose into UDP‐glucuronic acid, an indispensable unit for glycosaminoglycans, proteoglycans and extracellular matrix. In this study, UGDH was found to be highly expressed in the mesenchymal cells and affect cancer patient survival, mesenchymal cell proliferation and invasion and the EMT transcription factor SNAI1, and it was under the control of the PDGFRB‐NFκB pathway. In addition, the knock‐down of UGDH with siRNAs significantly decreased the intracellular GPC levels and increased the acetylaspartate (NAA) levels in all the mesenchymal cell lines. NAA is closely linked to the central carbon metabolism and potentially affected by the mass‐action effects of UGDH knock‐down. GPC is an intracellular osmolyte and part of the choline metabolism. Knock‐down of UGDH hindered the formation of proteoglycans and further decreased the extracellular osmotic pressure, which could be counteracted by the reduced intracellular osmotic pressure induced by GPC. Based on the literature, we hypothesized that to ease the osmotic stress, knock‐down of UGDH affected PPARλ‐lipid metabolism and/or pERK‐PLA2G15 to regulate GPC. However, further studies are needed to address this question. UGDH, UDP‐glucose 6‐dehydrogenase; SNAI1, Snail family transcriptional repressor 1; PDGFRB, platelet‐derived growth factor receptor beta; RELA (NFκB‐p65), nuclear factor NF‐kappa‐B p65 subunit; PPARγ, peroxisome proliferator‐activated receptor γ; pERK, phosphorylated extracellular signal‐regulated kinase; PLA2G15, phospholipase A2 group XV.

Possible Homo sapiens genes, matched automatically to the figure's text: SNAI1, UGDH, PPARA, PDGFRB, PLA2G15
